NAD+ + Phenyl-acetaldehyde + H2O = NADH + Phenyl-acetic acid ( Phenylalanine degradation )

Organism: Homo sapiens
Source: INOH (Pathway Commons 12) MI0036633

Steps:

(1) Oxidation/reduction
Inputs: NAD+ + Phenyl-acetaldehyde + H2O
Outputs: Phenyl-acetic acid + NADH
Reversible.
Location: cell
Catalysed by: ALDH3B2 | ALDH3A1 | ALDH1A3 | ALDH3B1

Members (4): ALDH1A3, ALDH3A1, ALDH3B1, ALDH3B2